MNXR176301: butanoate:CoA ligase (AMP-forming)

Reaction: diphosphate (MNXM11) + AMP (MNXM728294) + HYDROXY-ACYL-COA (MNXM729263) = ATP (MNXM3) + IN-CHAIN-HYDROXY-FATTY-ACID (MNXM527345) + CoA (MNXM727276)
Not balanced or not checked.
EC numbers: 6.2.1.-

The same reaction in each source database:
- ModelSEED rxn22510 (butanoate:CoA ligase (AMP-forming); RXN-12184.c): ATP + CoA + IN-CHAIN-HYDROXY-FATTY-ACID = PPi + AMP + HYDROXY-ACYL-COA
